Betalain biosynthesis
KEGG reference pathway map00965
Class: Metabolism > Biosynthesis of other secondary metabolites

Betalains are water-soluble nitrogen-containing pigments that are present in plants belonging to the order Caryophyllales (such as cactus and amaranth families) and in higher fungi. They contain betalamic acid as the chromophore and are classified into two types: betacyanins and betaxanthins. Betacyanins contain a cyclo-DOPA residue and exhibit red/violet coloration, while betaxanthins contain different amino acids or amino side chains and exhibit a yellow/orange coloration. The condensation of betalamic acid with amino acids (including cyclo-DOPA or amines) in plants is a spontaneous reaction, not an enzyme-catalyzed reaction.

Betacyanin biosynthesis, L-tyrosine => amaranthin (module M00961):
1) L-Tyrosine => 3,4-Dihydroxy-L-phenylalanine. Reaction R13031: L-Tyrosine + NADPH + Oxygen + H+ <=> 3,4-Dihydroxy-L-phenylalanine + NADP+ + H2O [EC 1.14.-.-]. Catalysed by tyrosine hydroxylase / L-DOPA oxygenase (CYP76AD1, K26037).
2) 3,4-Dihydroxy-L-phenylalanine => 4,5-seco-Dopa. Reaction R08836: 3,4-Dihydroxy-L-phenylalanine + Oxygen <=> 4,5-seco-Dopa [EC 1.13.11.-]. Catalysed by 4,5-DOPA dioxygenase extradiol (DODA, K15777). Genes: Arabidopsis LigB; E. coli ygiD.
3) 4,5-seco-Dopa => Betalamic acid. Reaction R08837: 4,5-seco-Dopa <=> Betalamic acid + H2O. Non-enzymatic.
4) From the product of step 1: 3,4-Dihydroxy-L-phenylalanine => 2-Carboxy-2,3-dihydro-5,6-dihydroxyindole. Reaction R13032: 3,4-Dihydroxy-L-phenylalanine + NADPH + Oxygen + H+ <=> 2-Carboxy-2,3-dihydro-5,6-dihydroxyindole + NADP+ + 2 H2O [EC 1.14.-.-]. Catalysed by tyrosine hydroxylase / L-DOPA oxygenase (CYP76AD1, K26037).
5) 2-Carboxy-2,3-dihydro-5,6-dihydroxyindole + Betalamic acid => Betanidin. Reaction R08821: 2-Carboxy-2,3-dihydro-5,6-dihydroxyindole + Betalamic acid <=> Betanidin + H2O. Non-enzymatic.
6) Betanidin => Betanin. Reaction R08822: Betanidin + UDP-glucose <=> Betanin + UDP [EC 2.4.1.-]. Catalysed by betanidin 5-O-glucosyltransferase (K15774).
7) From the product of step 4: 2-Carboxy-2,3-dihydro-5,6-dihydroxyindole => cyclo-Dopa 5-O-glucoside. Reaction R08816: 2-Carboxy-2,3-dihydro-5,6-dihydroxyindole + UDP-glucose <=> cyclo-Dopa 5-O-glucoside + UDP [EC 2.4.1.-]. Catalysed by cyclo-DOPA 5-O-glucosyltransferase (CDOPA5GT, K15776).
8) cyclo-Dopa 5-O-glucoside + Betalamic acid => Betanin. Reaction R08820: cyclo-Dopa 5-O-glucoside + Betalamic acid <=> Betanin + H2O. Non-enzymatic.
9) Betanin => Amaranthin. Reaction R08824: Betanin + UDP-glucuronate <=> Amaranthin + UDP [EC 2.4.1.-]. Catalysed by amaranthin synthetase (AMASY1, K26038).

Further reactions:
- Betalamic acid + L-Tyrosine => Portulacaxanthin II. Reaction R08825: L-Tyrosine + Betalamic acid <=> Portulacaxanthin II + H2O. Non-enzymatic.
- Portulacaxanthin II => Dopaxanthin. Reaction R08826: Portulacaxanthin II + Oxygen + Dopaxanthin <=> Dopaxanthin + H2O + Dopaxanthin quinone [EC 1.14.18.-].
- Dopaxanthin => Dopaxanthin quinone. Reaction R08828: 2 Dopaxanthin + Oxygen <=> 2 Dopaxanthin quinone + 2 H2O [EC 1.10.3.-].
- Reaction R08829: Dopaxanthin quinone <=> Betanidin. Non-enzymatic.
- Betanidin => Gomphrenin-I. Reaction R08830: Betanidin + UDP-glucose <=> Gomphrenin-I + UDP [EC 2.4.1.-]. Catalysed by betanidin 6-O-glucosyltransferase (K15775).
- 3,4-Dihydroxy-L-phenylalanine => Dopamine. Reaction R02080: 3,4-Dihydroxy-L-phenylalanine <=> Dopamine + CO2 [EC 4.1.1.25, 4.1.1.28]. Catalysed by aromatic-L-amino-acid/L-tryptophan decarboxylase (DDC, TDC, K01593). Genes: human DDC; Arabidopsis AAS.
- Dopamine => 3-Methoxytyramine. Reaction R04301: S-Adenosyl-L-methionine + Dopamine <=> S-Adenosyl-L-homocysteine + 3-Methoxytyramine [EC 2.1.1.6]. Catalysed by catechol O-methyltransferase (COMT, TOMT, K00545). Genes: human TOMT, COMT, LRTOMT.
- Betalamic acid + 3-Methoxytyramine => 3-Methoxytyramine-betaxanthin. Reaction R08831: 3-Methoxytyramine + Betalamic acid <=> 3-Methoxytyramine-betaxanthin + H2O. Non-enzymatic.
- Dopamine => Dopamine quinone. Reaction R08832: 2 Dopamine + Oxygen <=> 2 Dopamine quinone + 2 H2O [EC 1.10.3.-].
- Reaction R08833: Dopamine quinone <=> 2-Descarboxy-cyclo-dopa. Non-enzymatic.
- Betalamic acid + 2-Descarboxy-cyclo-dopa => 2-Descarboxy-betanidin. Reaction R08834: 2-Descarboxy-cyclo-dopa + Betalamic acid <=> 2-Descarboxy-betanidin + H2O. Non-enzymatic.
- Betalamic acid + Dopamine => Miraxanthin-V. Reaction R08835: Dopamine + Betalamic acid <=> Miraxanthin-V + H2O. Non-enzymatic.
- Betalamic acid + 3,4-Dihydroxy-L-phenylalanine => Dopaxanthin. Reaction R08827: 3,4-Dihydroxy-L-phenylalanine + Betalamic acid <=> Dopaxanthin + H2O. Non-enzymatic.
- Betalamic acid + cyclo-Dopa-glucuronylglucoside => Amaranthin. Reaction R08818: cyclo-Dopa-glucuronylglucoside + Betalamic acid <=> Amaranthin + H2O. Non-enzymatic.
- Amaranthin => Celosianin II. Reaction R08819: Amaranthin + 1-O-Feruloyl-beta-D-glucose <=> Celosianin II + D-Glucose [EC 2.3.1.-].
- Betanin => Lampranthin II. Reaction R08823: Betanin + 1-O-Feruloyl-beta-D-glucose <=> Lampranthin II + D-Glucose [EC 2.3.1.-].
- cyclo-Dopa 5-O-glucoside => cyclo-Dopa-glucuronylglucoside. Reaction R08817: cyclo-Dopa 5-O-glucoside + UDP-glucuronate <=> cyclo-Dopa-glucuronylglucoside + UDP [EC 2.4.1.-].

Modules:
- Betacyanin biosynthesis, L-tyrosine => amaranthin (M00961)

Related pathways:
- Phenylalanine, tyrosine and tryptophan biosynthesis (map00400)

References:
- Gandia-Herrero F et al. Betaxanthins as substrates for tyrosinase. An approach to the role of tyrosinase in the biosynthetic pathway of betalains. Plant Physiol 138:421-32 (2005) doi:10.1104/pp.104.057992
- Sasaki N et al. Amaranthin in feather cockscombs is synthesized via glucuronylation at the cyclo-DOPA glucoside step in the betacyanin biosynthetic pathway. J Plant Res 118:439-42 (2005) doi:10.1007/s10265-005-0237-z
- Strack D et al. Recent advances in betalain research. Phytochemistry 62:247-69 (2003) doi:10.1016/S0031-9422(02)00564-2
- Vogt T. Substrate specificity and sequence analysis define a polyphyletic origin of betanidin 5- and 6-O-glucosyltransferase from Dorotheanthus bellidiformis. Planta 214:492-5 (2002) doi:10.1007/s00425-001-0685-1
- PubMed ids linked to this entry: 11855654, 12620337, 15805475, 16247652
